One subsystem of iECW_1372, a genome-scale metabolic model of Escherichia coli W: 49 reactions and 90 genes.

reaction | equation | compartment | EC | gene rule | PMID
ATP synthase (four protons for one ATP) (periplasm) | ADP [cytosol] + 4 H+ [periplasm] + Phosphate [cytosol] <-> ATP [cytosol] + H2O [cytosol] + 3 H+ [cytosol] | several | 3.6.3.14 | ((atpF [ECW_m4039] and atpE [ECW_m4040] and atpB [ECW_m4041]) and (atpC [ECW_m4034] and atpD [ECW_m4035] and atpG [ECW_m4036] and atpA [ECW_m4037] and atpH [ECW_m4038]) and atpI [ECW_m4042]) or ((atpF [ECW_m4039] and atpE [ECW_m4040] and atpB [ECW_m4041]) and (atpC [ECW_m4034] and atpD [ECW_m4035] and atpG [ECW_m4036] and atpA [ECW_m4037] and atpH [ECW_m4038])) | -
Gamma-butyrobetainyl-CoA: carnitine CoA transferase | Gamma-butyrobetainyl-CoA + L-Carnitine <-> L-Carnitinyl-CoA + Gamma-butyrobetaine | cytosol | 2.8.3.21 | caiB [ECW_m0038] | -
Carnitine-CoA racemase | L-Carnitinyl-CoA <-> D-carnitinyl-CoA | cytosol | 5.1.1 | caiD [ECW_m0036] | -
Crotonobetainyl-CoA: carnitine CoA transferase | L-Carnitine + Crotonobetainyl-CoA <-> L-Carnitinyl-CoA + Crotonobetaine | cytosol | 2.8.3.21 | caiB [ECW_m0038] | -
Carnityl-CoA dehydratse | L-Carnitinyl-CoA <-> Crotonobetainyl-CoA + H2O | cytosol | 4.2.1.149 | caiD [ECW_m0036] | -
Crotonobetaine-CoA Ligase | ATP + Coenzyme A + Crotonobetaine -> ADP + Crotonobetainyl-CoA + Phosphate | cytosol | - | caiC [ECW_m0037] | -
Carnitine-CoA Ligase | ATP + Coenzyme A + L-Carnitine -> ADP + L-Carnitinyl-CoA + Phosphate | cytosol | - | caiC [ECW_m0037] | -
D-Carnitine-CoA Ligase | ATP + Coenzyme A + D-Carnitine -> ADP + D-carnitinyl-CoA + Phosphate | cytosol | - | caiC [ECW_m0037] | -
Cytochrome oxidase bd (ubiquinol-8: 2 protons) (periplasm) | 2 H+ [cytosol] + 0.5 O2 [cytosol] + Ubiquinol-8 [cytosol] -> H2O [cytosol] + 2 H+ [periplasm] + Ubiquinone-8 [cytosol] | several | - | appC [ECW_m1088] and appB [ECW_m1089] | -
Cytochrome oxidase bo3 (ubiquinol-8: 4 protons) (periplasm) | 4 H+ [cytosol] + 0.5 O2 [cytosol] + Ubiquinol-8 [cytosol] -> H2O [cytosol] + 4 H+ [periplasm] + Ubiquinone-8 [cytosol] | several | - | cyoD [ECW_m0501] and cyoC [ECW_m0502] and cyoB [ECW_m0503] and cyoA [ECW_m0504] | -
Formate dehydrogenase (quinone-8) (periplasm) | Formate [periplasm] + 2 H+ [cytosol] + Ubiquinone-8 [cytosol] -> CO2 [periplasm] + H+ [periplasm] + Ubiquinol-8 [cytosol] | several | - | (fdoI [ECW_m4201] and fdoH [ECW_m4202] and fdoG [ECW_m4203]) or (fdnG [ECW_m1602] and fdnH [ECW_m1603] and fdnI [ECW_m1604]) | -
Glycerol-3-phosphate dehydrogenase (ubiquinone-8) | Glycerol 3-phosphate + Ubiquinone-8 -> Dihydroxyacetone phosphate + Ubiquinol-8 | cytosol | - | (glpA [ECW_m2435] and glpB [ECW_m2436] and glpC [ECW_m2437]) or glpD [ECW_m3683] | -
Glucose dehydrogenase (ubiquinone-8 as acceptor) (periplasm) | D-Glucose [periplasm] + H2O [periplasm] + Ubiquinone-8 [cytosol] -> D-Gluconate [periplasm] + H+ [periplasm] + Ubiquinol-8 [cytosol] | several | - | gcd [ECW_m0121] or yliI [ECW_m0895] | -
Hydrogenase (ubiquinone-8: 2 protons) (periplasm) | Hydrogen [cytosol] + 2 H+ [cytosol] + Ubiquinone-8 [cytosol] -> 2 H+ [periplasm] + Ubiquinol-8 [cytosol] | several | - | (hyaA [ECW_m1082] and hyaB [ECW_m1083] and hyaC [ECW_m1084]) or (hybC [ECW_m3268] and hybB [ECW_m3269] and hybA [ECW_m3270] and hybO [ECW_m3271]) or (hycG [ECW_m2920] and hycF [ECW_m2921] and hyfG [ECW_m2710] and hycD [ECW_m2923] and hycC [ECW_m2924] and hycB [ECW_m2925]) | -
L-Lactate dehydrogenase (ubiquinone) | L-Lactate + Ubiquinone-8 -> Pyruvate + Ubiquinol-8 | cytosol | 1.1.2.3 | lldD [ECW_m3884] or (ykgE [ECW_m0381] and ykgF [ECW_m0382] and ykgG [ECW_m0383]) | -
Pyruvate oxidase | H2O + Pyruvate + Ubiquinone-8 -> Acetate + CO2 + Ubiquinol-8 | cytosol | - | poxB [ECW_m0980] | -
D-lactate dehydrogenase | D-Lactate + Ubiquinone-8 -> Pyruvate + Ubiquinol-8 | cytosol | - | dld [ECW_m2335] | -
NADH dehydrogenase (ubiquinone-8 & 3 protons) (periplasm) | 4 H+ [cytosol] + Nicotinamide adenine dinucleotide - reduced [cytosol] + Ubiquinone-8 [cytosol] -> 3 H+ [periplasm] + Nicotinamide adenine dinucleotide [cytosol] + Ubiquinol-8 [cytosol] | several | 1.6.5.3 | nuoN [ECW_m2464] and nuoM [ECW_m2465] and nuoL [ECW_m2466] and nuoK [ECW_m2467] and nuoJ [ECW_m2468] and nuoI [ECW_m2469] and nuoH [ECW_m2470] and nuoG [ECW_m2471] and nuoF [ECW_m2472] and nuoE [ECW_m2473] and nuoC [ECW_m2474] and nuoB [ECW_m2475] and nuoA [ECW_m2476] | -
NADH dehydrogenase (ubiquinone-8 ) | H+ + Nicotinamide adenine dinucleotide - reduced + Ubiquinone-8 -> Nicotinamide adenine dinucleotide + Ubiquinol-8 | cytosol | - | ndh [ECW_m1217] | -
NADPH Quinone Reductase (Ubiquinone-8) | H+ + Nicotinamide adenine dinucleotide phosphate - reduced + Ubiquinone-8 -> Nicotinamide adenine dinucleotide phosphate + Ubiquinol-8 | cytosol | - | mdaB [ECW_m3294] | -
Nitrate reductase (Ubiquinol-8) (periplasm) | 2 H+ [cytosol] + Nitrate [cytosol] + Ubiquinol-8 [cytosol] -> H2O [cytosol] + 2 H+ [periplasm] + Nitrite [cytosol] + Ubiquinone-8 [cytosol] | several | - | (narV [ECW_m1593] and narW [ECW_m1594] and narH [ECW_m1318] and narG [ECW_m1317]) or (narG [ECW_m1317] and narH [ECW_m1318] and narJ [ECW_m1319] and narI [ECW_m1320]) | -
Nitrite Reductase (NADH) | 5 H+ + 3 Nicotinamide adenine dinucleotide - reduced + Nitrite -> 2 H2O + 3 Nicotinamide adenine dinucleotide + Ammonium | cytosol | 1.7.1.4, 1.7.1.15 | nirB [ECW_m3621] and nirD [ECW_m3622] | -
NAD transhydrogenase | Nicotinamide adenine dinucleotide + Nicotinamide adenine dinucleotide phosphate - reduced -> Nicotinamide adenine dinucleotide - reduced + Nicotinamide adenine dinucleotide phosphate | cytosol | 1.6.1.3, 1.6.1.2, 1.6.1.1 | sthA [ECW_m4319] or (pntB [ECW_m1767] and pntA [ECW_m1768]) | -
Polyphosphate kinase | ATP + Diphosphate <-> ADP + Inorganic triphosphate | cytosol | - | ppk [ECW_m2724] | -
Polyphosphate kinase | ATP + Phosphate <-> ADP + Diphosphate | cytosol | - | ppk [ECW_m2724] | -
Quinol monooxygenase (Ubiquinol-8) | 2 O2 + Ubiquinol-8 -> 2 H+ + 2 Superoxide anion + Ubiquinone-8 | cytosol | - | ygiN [ECW_m3295] | -
Succinate dehydrogenase (irreversible) | Ubiquinone-8 + Succinate -> Fumarate + Ubiquinol-8 | cytosol | - | sdhC [ECW_m0776] and sdhD [ECW_m0777] and sdhA [ECW_m0778] and sdhB [ECW_m0779] | -
NAD(P) transhydrogenase (periplasm) | 2 H+ [periplasm] + Nicotinamide adenine dinucleotide - reduced [cytosol] + Nicotinamide adenine dinucleotide phosphate [cytosol] -> 2 H+ [cytosol] + Nicotinamide adenine dinucleotide [cytosol] + Nicotinamide adenine dinucleotide phosphate - reduced [cytosol] | several | 1.6.1.1 | pntB [ECW_m1767] and pntA [ECW_m1768] | -
Thioredoxin reductase (NADPH) | H+ + Nicotinamide adenine dinucleotide phosphate - reduced + Oxidized thioredoxin -> Nicotinamide adenine dinucleotide phosphate + Reduced thioredoxin | cytosol | 1.8.1.9, 1.6.4.5 | (trxA [ECW_m4079] and trxB [ECW_m0998]) or (trxB [ECW_m0998] and trxC [ECW_m2811]) | -
Cytochrome oxidase bd (menaquinol-8: 2 protons) (periplasm) | 2 H+ [cytosol] + Menaquinol 8 [cytosol] + 0.5 O2 [cytosol] -> H2O [cytosol] + 2 H+ [periplasm] + Menaquinone 8 [cytosol] | several | - | appC [ECW_m1088] and appB [ECW_m1089] | -
Formate Dehydrogenase (menaquinone-8) (periplasm) | Formate [periplasm] + 2 H+ [cytosol] + Menaquinone 8 [cytosol] -> CO2 [periplasm] + H+ [periplasm] + Menaquinol 8 [cytosol] | several | - | (fdnG [ECW_m1602] and fdnH [ECW_m1603] and fdnI [ECW_m1604]) or (fdoI [ECW_m4201] and fdoH [ECW_m4202] and fdoG [ECW_m4203]) | -
Dimethyl sulfoxide reductase (Menaquinol 8) | Dimethyl sulfoxide + Menaquinol 8 -> Dimethyl sulfide + H2O + Menaquinone 8 | cytosol | - | ynfE [ECW_m1752] and ynfF [ECW_m1753] and ynfG [ECW_m1754] and ynfH [ECW_m1755] | -
Glycerol-3-phosphate dehydrogenase (menaquinone-8) | Glycerol 3-phosphate + Menaquinone 8 -> Dihydroxyacetone phosphate + Menaquinol 8 | cytosol | - | glpA [ECW_m2435] and glpB [ECW_m2436] and glpC [ECW_m2437] | -
Nitrate reductase (Menaquinol-8) (periplasm) | 2 H+ [cytosol] + Menaquinol 8 [cytosol] + Nitrate [cytosol] -> H2O [cytosol] + 2 H+ [periplasm] + Menaquinone 8 [cytosol] + Nitrite [cytosol] | several | - | (narV [ECW_m1593] and narW [ECW_m1594] and narH [ECW_m1318] and narG [ECW_m1317]) or (narG [ECW_m1317] and narH [ECW_m1318] and narJ [ECW_m1319] and narI [ECW_m1320]) | -
Hydrogenase (menaquinone8: 2 protons) (periplasm) | Hydrogen [cytosol] + 2 H+ [cytosol] + Menaquinone 8 [cytosol] -> 2 H+ [periplasm] + Menaquinol 8 [cytosol] | several | - | (hyaA [ECW_m1082] and hyaB [ECW_m1083] and hyaC [ECW_m1084]) or (hybC [ECW_m3268] and hybB [ECW_m3269] and hybA [ECW_m3270] and hybO [ECW_m3271]) | -
Quinol monooxygenase (menaquinol 8) | Menaquinol 8 + 2 O2 -> 2 H+ + Menaquinone 8 + 2 Superoxide anion | cytosol | - | ygiN [ECW_m3295] | -
L-Lactate dehydrogenase (menaquinone) | L-Lactate + Menaquinone 8 -> Menaquinol 8 + Pyruvate | cytosol | 1.1.2.3 | lldD [ECW_m3884] or (ykgE [ECW_m0381] and ykgF [ECW_m0382] and ykgG [ECW_m0383]) | -
Trimethylamine N-oxide reductase (menaquinol 8) | H+ + Menaquinol 8 + Trimethylamine N-oxide -> H2O + Menaquinone 8 + Trimethylamine | cytosol | - | ynfE [ECW_m1752] and ynfF [ECW_m1753] and ynfG [ECW_m1754] and ynfH [ECW_m1755] | -
NADH dehydrogenase (menaquinone-8 & 0 protons) | H+ + Menaquinone 8 + Nicotinamide adenine dinucleotide - reduced -> Menaquinol 8 + Nicotinamide adenine dinucleotide | cytosol | - | ndh [ECW_m1217] | -
Trimethylamine N-oxide reductase (menaquinol 8) (periplasm) | H+ [periplasm] + Menaquinol 8 [cytosol] + Trimethylamine N-oxide [periplasm] -> H2O [periplasm] + Menaquinone 8 [cytosol] + Trimethylamine [periplasm] | several | - | torC [ECW_m1106] and torA [ECW_m1107] | -
NADH dehydrogenase (menaquinone-8 & 3 protons) (periplasm) | 4 H+ [cytosol] + Menaquinone 8 [cytosol] + Nicotinamide adenine dinucleotide - reduced [cytosol] -> 3 H+ [periplasm] + Menaquinol 8 [cytosol] + Nicotinamide adenine dinucleotide [cytosol] | several | 1.6.5.3 | nuoN [ECW_m2464] and nuoM [ECW_m2465] and nuoL [ECW_m2466] and nuoK [ECW_m2467] and nuoJ [ECW_m2468] and nuoI [ECW_m2469] and nuoH [ECW_m2470] and nuoG [ECW_m2471] and nuoF [ECW_m2472] and nuoE [ECW_m2473] and nuoC [ECW_m2474] and nuoB [ECW_m2475] and nuoA [ECW_m2476] | -
Dimethyl sulfoxide reductase (Menaquinol 8) (periplasm) | Dimethyl sulfoxide [periplasm] + Menaquinol 8 [cytosol] -> Dimethyl sulfide [periplasm] + H2O [periplasm] + Menaquinone 8 [cytosol] | several | - | - | -
NADPH Quinone Reductase (Menaquinone-8) | H+ + Menaquinone 8 + Nicotinamide adenine dinucleotide phosphate - reduced -> Menaquinol 8 + Nicotinamide adenine dinucleotide phosphate | cytosol | - | mdaB [ECW_m3294] | -
Glycerol-3-phosphate dehydrogenase (demethylmenaquinone-8) | 2-Demethylmenaquinone 8 + Glycerol 3-phosphate -> 2-Demethylmenaquinol 8 + Dihydroxyacetone phosphate | cytosol | 1.1.99.5 | glpA [ECW_m2435] and glpB [ECW_m2436] and glpC [ECW_m2437] | -
Trimethylamine N-oxide reductase (demethylmenaquinol 8) (periplasm) | 2-Demethylmenaquinol 8 [cytosol] + H+ [periplasm] + Trimethylamine N-oxide [periplasm] -> 2-Demethylmenaquinone 8 [cytosol] + H2O [periplasm] + Trimethylamine [periplasm] | several | - | torC [ECW_m1106] and torA [ECW_m1107] | -
Hydrogenase (Demethylmenaquinone-8: 2 protons) (periplasm) | 2-Demethylmenaquinone 8 [cytosol] + Hydrogen [cytosol] + 2 H+ [cytosol] -> 2-Demethylmenaquinol 8 [cytosol] + 2 H+ [periplasm] | several | 1.18.99.1 | (hyaA [ECW_m1082] and hyaB [ECW_m1083] and hyaC [ECW_m1084]) or (hybC [ECW_m3268] and hybB [ECW_m3269] and hybA [ECW_m3270] and hybO [ECW_m3271]) | -
NADH dehydrogenase (demethylmenaquinone-8 & 3 protons) (periplasm) | 2-Demethylmenaquinone 8 [cytosol] + 4 H+ [cytosol] + Nicotinamide adenine dinucleotide - reduced [cytosol] -> 2-Demethylmenaquinol 8 [cytosol] + 3 H+ [periplasm] + Nicotinamide adenine dinucleotide [cytosol] | several | 1.6.5.3 | nuoN [ECW_m2464] and nuoM [ECW_m2465] and nuoL [ECW_m2466] and nuoK [ECW_m2467] and nuoJ [ECW_m2468] and nuoI [ECW_m2469] and nuoH [ECW_m2470] and nuoG [ECW_m2471] and nuoF [ECW_m2472] and nuoE [ECW_m2473] and nuoC [ECW_m2474] and nuoB [ECW_m2475] and nuoA [ECW_m2476] | -
NADH dehydrogenase (demethylmenaquinone-8 & 0 protons) | 2-Demethylmenaquinone 8 + H+ + Nicotinamide adenine dinucleotide - reduced -> 2-Demethylmenaquinol 8 + Nicotinamide adenine dinucleotide | cytosol | - | ndh [ECW_m1217] | -
NADPH Quinone Reductase (2-Demethylmenaquinone-8) | 2-Demethylmenaquinone 8 + H+ + Nicotinamide adenine dinucleotide phosphate - reduced -> 2-Demethylmenaquinol 8 + Nicotinamide adenine dinucleotide phosphate | cytosol | - | mdaB [ECW_m3294] | -

Subsystem: Oxidative Phosphorylation